Sterol <=> (S)-2,3-Epoxysqualene
KEGG reaction R02116

## Equation
Sterol <=> (S)-2,3-Epoxysqualene

## Compounds
* Sterol (C00370, C17H28O)
* (S)-2,3-Epoxysqualene (C01054, C30H50O)

## Comment
* incomplete reaction
* see map00100:Sterol biosynthesis
